KEGG annotation analysis of the glycolysis/gluconeogenesis pathway
Transcriptomic Analysis Reveals Glycolysis and Gluconeogenesis Pathway Activation Underlying Growth Enhancement by Duck-Blood Protein Hydrolysate in Flowerhorn Cichlid Fish. Pimpisut Manassila, et al. Int J Mol Sci. 2025 Oct;26(19). PMC12525348, F6

KEGG annotation analysis of the glycolysis/gluconeogenesis pathway. Note: Relative to the control group, the nodes colored in red represent the enzymes related to up-regulated genes and the green ones represent that down-regulated gene. Blue ones represent enzymes related to both up- and down-regulated genes. The number in the box stands for the EC number
